MNXR206665: reaction in the MetaNetX namespace

Reaction: UDP + 9-hydroxy-10-O-D-glucuronoside-12Z-octadecenoate + 2 H(+) = UDP-alpha-D-glucuronate + 9,10-DHOME
Mass and charge balanced.
Compounds:
- UDP (MNXM1102128; chebi:58223), C9H11N2O12P2, charge -3, SMILES O=C1C=CN([C@@H]2O[C@H](COP(=O)([O-])OP(=O)([O-])[O-])[C@@H](O)[C@H]2O)C(=O)N1
- 9-hydroxy-10-O-D-glucuronoside-12Z-octadecenoate (MNXM1560310; vmhM:CE2303), C24H40O10, charge -2, SMILES CCCCCC=CCC(OC1OC(C(=O)[O-])C(O)C(O)C1O)C(O)CCCCCCCC(=O)[O-]
- H(+) (MNXM1; mnx:PROTON), H, charge 1, SMILES [H+]
- UDP-alpha-D-glucuronate (MNXM1104890; chebi:58052), C15H19N2O18P2, charge -3, SMILES O=C1C=CN([C@@H]2O[C@H](COP(=O)([O-])OP(=O)([O-])O[C@H]3O[C@H](C(=O)[O-])[C@@H](O)[C@H](O)[C@H]3O)[C@@H](O)[C@H]2O)C(=O)N1
- 9,10-DHOME (MNXM1371824; hmdb:HMDB0004704), C18H34O4, charge 0, SMILES CCCCC/C=C\C[C@@H](O)[C@H](O)CCCCCCCC(=O)O

The same reaction in each source database:
- VMH RE3261C: UDP-D-glucuronate + 9,10-hydroxyoctadec-12(Z)-enoate => h + UDP + 9-hydroxy-10-O-D-glucuronoside-12Z-octadecenoate
- VMH RE3261R: UDP-D-glucuronate + 9,10-hydroxyoctadec-12(Z)-enoate => h + UDP + 9-hydroxy-10-O-D-glucuronoside-12Z-octadecenoate
